Organism: Bacillales
Source: RegPrecise 3
Regulator type: Transcription factor
Regulation mode: repressor
Genomes: Bacillus subtilis subsp. subtilis str. 168 (3 genes); Bacillus licheniformis DSM 13 (1 genes); Bacillus pumilus SAFR-032 (2 genes); Bacillus amyloliquefaciens FZB42 (2 genes)
Most common sites: GAACATGTAAATAGTTACATGATT, ATATATGTAAATATCAACATGTTT, AAACATGTCGTGATTTACATGTTT, AAACATGTAAATCACGACATGTTT, AAACGTGTAAATAGTTACATGTTT

Regulated gene orthologs, most conserved first:
- padC (Phenolic acid decarboxylase (EC 4.1.1.-)): 4 of 4 genomes (BSU34400, BLi03407, BPUM_0712, RBAM_031730)
- yveG (Hypothetical protein): 2 of 4 genomes (BSU34410, RBAM_031740)
- yveF (Hypothetical protein): 1 of 4 genomes (BSU34420)
- padR (Transcriptional regulator of phenolic acid stress response, PadR family): 1 of 4 genomes (BPUM_0713)

Regulog: PadR - Bacillales
Biological process: Phenolic acid stress response
Effector: p-Coumaric acid; Ferulic acid
Regulator family: PadR
